L-homocysteine biosynthesis in Brucella ovis (strain ATCC 25840 / 63/290 / NCTC 10512)

Class: Amino-acid biosynthesis

Sub-pathway: L-homocysteine from S-adenosyl-L-homocysteine
Step 1 of 1: Adenosylhomocysteinase, gene ahcY (BOV_2015), UniProt A5VT52, EC 3.13.2.1
  S-adenosyl-L-homocysteine + H2O = L-homocysteine + adenosine [RHEA:21708]
  Cofactors: NAD(+)
  Location: Cytoplasm
  Evidence for the pathway: by sequence model
